MNXR161224: Phospholipid: diacylglycerol acyltransferase (16:1(9Z)/20:4(5Z,8Z,11Z,14Z)/16:0)

Reaction: 1,2-Diacyl-sn-glycerol(16:1(9Z)/20:4(5Z,8Z,11Z,14Z)) (MNXM1091528) + Phosphatidylethanolamine(20:5(5Z,8Z,11Z,14Z,17Z)/16:0) (MNXM1093900) = 1-20:5(5Z,8Z,11Z,14Z,17Z)-2-lysophosphatidylethanolamine (MNXM1091657) + Triacylglycerol (16:1(9Z)/20:4(5Z,8Z,11Z,14Z)/16:0) (MNXM1094199)
Not balanced or not checked.
Compounds:
- 1,2-Diacyl-sn-glycerol(16:1(9Z)/20:4(5Z,8Z,11Z,14Z)) (MNXM1091528; biggM:12dgr1619Z204n6)
- Phosphatidylethanolamine(20:5(5Z,8Z,11Z,14Z,17Z)/16:0) (MNXM1093900; biggM:pe205n3160)
- 1-20:5(5Z,8Z,11Z,14Z,17Z)-2-lysophosphatidylethanolamine (MNXM1091657; biggM:1agpe205)
- Triacylglycerol (16:1(9Z)/20:4(5Z,8Z,11Z,14Z)/16:0) (MNXM1094199; biggM:tag1619Z204n6160)

The same reaction in each source database:
- BiGG PLDAGAT_HDE_ARA_PALM_PE_14_c (Phospholipid: diacylglycerol acyltransferase (16:1(9Z)/20:4(5Z,8Z,11Z,14Z)/16:0)): 1-20:5(5Z,8Z,11Z,14Z,17Z)-2-lysophosphatidylethanolamine + Triacylglycerol (16:1(9Z)/20:4(5Z,8Z,11Z,14Z)/16:0) = 1,2-Diacyl-sn-glycerol(16:1(9Z)/20:4(5Z,8Z,11Z,14Z)) + Phosphatidylethanolamine(20:5(5Z,8Z,11Z,14Z,17Z)/16:0)
